Type: synthetic organic

Targets:
1. AT1 receptor [AGTR1] (antagonist; pKi 6.7; human; PMID 28379944)
2. AT2 receptor [AGTR2] (antagonist, selective; pKi 9.5; human; PMID 28379944)

Ligand: compound 1 [PMID: 28379944]